RHEA:75151: neoverrucosan-5beta-ol synthase

Enzyme classification: EC 4.2.3.207, neoverrucosan-5beta-ol synthase
Equation: (2E,6E,10E)-geranylgeranyl diphosphate + H2O = neoverrucosan-5beta-ol + diphosphate
Left side:
- (2E,6E,10E)-geranylgeranyl diphosphate [2-trans,6-trans,10-trans-geranylgeranyl diphosphate(3−)]: CHEBI:58756; formula C20H33O7P2, charge -3; SMILES CC(C)=CCC/C(C)=C/CC/C(C)=C/CC/C(C)=C/COP(=O)([O-])OP(=O)([O-])[O-]
- H2O [water]: CHEBI:15377; formula H2O, charge 0; SMILES O
Right side:
- neoverrucosan-5beta-ol [neoverrucosan-5β-ol]: CHEBI:194191; formula C20H34O, charge 0; SMILES CC(C)[C@@H]1CC[C@]2(C)CC[C@@]3(C)C[C@@H](O)[C@@]4(C)C[C@H]4[C@@H]3[C@@H]12
- diphosphate [diphosphate(3−)]: CHEBI:33019; formula HO7P2, charge -3; SMILES O=P([O-])([O-])OP(=O)([O-])O
Reaction SMILES (left to right): CC(C)=CCC/C(C)=C/CC/C(C)=C/CC/C(C)=C/COP(=O)([O-])OP(=O)([O-])[O-].[H]O[H]>>[H][C@@]12C[C@]1(C)[C@H](O)C[C@]1(C)CC[C@@]3(C)CC[C@@H](C(C)C)[C@]3([H])[C@]12[H].O=P([O-])([O-])OP(=O)([O-])O
Status: approved, chemically balanced.
Cross-references: MetaCyc RXN-23537; KEGG R13100

Enzymes curated in Swiss-Prot (1 proteins, 1 organisms):
- Saprospira grandis (strain Lewin): sapTC1, Neoverrucosan-5beta-ol synthase (H6KZW8; physiological direction left-to-right; experimental; PMID:28371074)

Literature: PMID:28371074
